EC 3.3.2.10: soluble epoxide hydrolase (BRENDA) (part 4 of 26)

Substrates and products (continued):
- 2-methylphenyl glycidyl ether + H2O -> ?; Priestia megaterium, Priestia megaterium ECU1001 [Gong 2003]
- 3-phenyl-cyano(6-methoxy-2-naphthalenyl)methyl ester 2-oxiraneacetic acid + H2O -> 6-methoxy-2-naphthaldehyde + ?; Xenopus laevis [Purba 2014]
- 3-phenyl-cyano(6-methoxy-2-naphthalenyl)methyl ester-2-oxiraneacetic acid + H2O -> 6-methoxy-2-naphtaldehyde + ?; Homo sapiens [Abis 2019]
- 3-phenyl-cyano(6-methoxy-2-naphthalenyl)methyl ester-2-oxiraneacetic acid + H2O -> 6-methoxy-2-naphthaldehyde + ? (fluorometric activity assay substrate); Homo sapiens [Kim 2018]
- 3-phenyl-cyano(6-methoxy-2-naphthalenyl)methyl ester-2-oxiraneacetic acid + H2O -> 6-methoxynaphthaldehyde + ?; Homo sapiens [la Buscato 2012]
- 3-phenyl-cyano(6-methoxy-2-naphthalenyl)methyl ester-2-oxiraneacetic acid + H2O -> ?; Homo sapiens [Amano 2014]
- 3-phenyl-cyano-(6-methoxy-2-naphthalenyl)methylester-2-oxirane-acetic acid + H2O -> 6-methoxynaphtaldehyde + ? (the non-fluorescent substrate can be hydrolyzed by enzyme sEH to the fluorescent 6-methoxynaphtaldehyde); Homo sapiens [Meirer 2016]
- 3-phenyl-oxiranyl-acetic acid cyano-(6-methoxy-naphthalen-2-yl)-methyl ester + H2O -> ?; Rattus norvegicus [Thalji 2013]
- 3-phenylcyano-(6-methoxy-2-naphthalenyl)methyl ester 2-oxiraneacetic acid + H2O -> ?; Homo sapiens [Bloecher 2016]
- 4-chlorostyrene oxide + H2O -> (1R)-1-(4-chlorophenyl)ethane-1,2-diol (product: conversion of racemic substrate via attack of the benzylic position to R-diol with 96% enantiomeric excess); Caulobacter vibrioides [Hwang 2008]
- 4-methylphenylglycidyl ether + H2O -> ?; Priestia megaterium, Priestia megaterium ECU1001 [Gong 2003]
- 4-nitrophenyl (2R,3R)-2,3-epoxy-3-(4-nitrophenyl)propyl carbonate + H2O -> ?; Mus musculus [Dietze 1993b]
- 4-nitrophenyl (2R,3R)-2,3-epoxy-3-phenylpropyl carbonate + H2O -> ?; Mus musculus [Dietze 1993b]
- 4-nitrophenyl (2R,3R)-2,3-epoxy-3-phenylpropyl carbonate + H2O -> ? (14.6% of the activity with 2,3-epoxy-1,3-diphenyl-propane, no activity with the 2S,3S-enantiomer); Homo sapiens [Morisseau 2000]
- 4-nitrophenyl (2R,3R)-2,3-epoxy-3-phenylpropyl carbonate + H2O -> ? (5.1% of the activity with 2,3-epoxy-1,3-diphenyl-propane, no activity with the 2S,3S-enantiomer); Rattus norvegicus [Morisseau 2000]
- 4-nitrophenyl (2S,3S)-2,3-epoxy-3-(4-nitrophenyl)propyl carbonate + H2O -> ? (preferred phenylpropyl carbonate substrate); Mus musculus [Dietze 1993b]
- 4-nitrophenyl (2S,3S)-2,3-epoxy-3-phenylpropyl carbonate + H2O -> ?; Mus musculus [Dietze 1993b]
- 4-nitrophenyl [(2R,3R)-3-phenyloxiran-2-yl]methyl carbonate + H2O -> ? (15.2% of the activity with 2,3-epoxy-1,3-diphenyl-propane); Arabidopsis thaliana [Morisseau 2000]
- 4-nitrophenyl [(2S,3S)-3-phenyloxiran-2-yl]methyl carbonate + H2O -> ? (38% of the activity with 2,3-epoxy-1,3-diphenyl-propane); Arabidopsis thaliana [Morisseau 2000]
- 4-nitrophenyl-trans-2,3-epoxy-3-phenylpropyl carbonate + H2O -> ?; Mus musculus, Homo sapiens [Jones 2005, Morisseau 1998, Tran 2005, Hwang 2007]
- 4-nitrostyrene 7,8-oxide + H2O -> ? (i.e. PNSO); Homo sapiens, Rattus norvegicus [Wang 1982]
- 4-nitrostyrene oxide + H2O -> (1R)-1-(4-nitrophenyl)ethane-1,2-diol (product: conversion of racemic substrate via attack of the benzylic position to R-diol with 80% enantiomeric excess); Caulobacter vibrioides [Hwang 2008]
- 4-nitrostyrene oxide + H2O -> ?; Mus musculus, Homo sapiens, Rattus norvegicus, Oryctolagus cuniculus, Macaca mulatta [Wixtrom 1985]
- 4-t-butylstyrene oxide + H2O -> (1R)-1-(4-t-butylphenyl)ethane-1,2-diol (product: highly enantioselective in ionic liquid [bmim][PF6]in presence of 10% water); Mus musculus [Chiappe 2007]
- 5,6-epoxyeicosatrienoic acid + H2O -> 5,6-hydroxyeicosatrienoic acid; Mus musculus, Homo sapiens [Ulu 2008]
- 5,6-leukotriene A4 + H2O -> ?; Cavia porcellus [Newman 2005]
- 5alpha-cholest-2-ene beta-oxide + H2O -> ?; Mus musculus [Meijer 1988]
- 6,8-difluoro-4-methylumbelliferyl trans-2,3-epoxy-3-phenylpropylcarbonate + H2O -> ?; Homo sapiens [Xing 2011]
- 8,9-epoxyeicosatrienoic acid + H2O -> 8,9-hydroxyeicosatrienoic acid; Homo sapiens [Ulu 2008]
- 8R,9S-epoxyeicosatrienoic acid + H2O -> 8R,9S-dihydroxyeicosatrienoic acid; Mus musculus [Newman 2005]
- 8S,9R-epoxyeicosatrienoic acid + H2O -> 8S,9R-dihydroxyeicosatrienoic acid; Mus musculus [Newman 2005]
- 9(10),12(13)-diepoxyoctadecanoic acid + H2O -> 9,10,12,13-tetrahydroxyoctadecanoic acid; Mus musculus [Newman 2005]
- 9,10-epoxy octadeca-(12Z)-eneoic acid + H2O -> ?; Vicia sativa, Spinacia oleracea, Arabidopsis thaliana, Brassica napus, Ricinus communis, Ananas comosus, Euphorbia lagascae, Citrus jambhiri, Malus pumila [Newman 2005]
- 9,10-epoxy octadeca-(12Z)-eneoic acid + H2O -> ? (no enantioselectivity); Triticum aestivum, Zea mays, Oryza sativa [Newman 2005]
- 9,10-epoxy octadeca-(12Z)-eneoic acid + H2O -> ? (no enantioselectivity of infection-induced isozymes, conversion of the (S)-carbon to the corresponding threo-(R,R)-diol in over 85%); Nicotiana tabacum [Newman 2005]
- 9,10-epoxy octadeca-(12Z)-eneoic acid + H2O -> ? (the enzyme prefers the (9R,10S)-enantiomer); Apium graveolens [Newman 2005]
- 9,10-epoxy octadeca-(12Z)-eneoic acid + H2O -> ? (the enzyme prefers the (9R,10S)-enantiomer, conversion of the (S)-carbon to the corresponding threo-(R,R)-diol in over 85%); Solanum tuberosum [Newman 2005]
- 9,10-epoxy octadeca-(12Z)-eneoic acid + H2O -> ? (the enzyme strongly prefers the (9R,10S)-enantiomer, conversion of the (S)-carbon to the corresponding threo-(R,R)-diol in over 85%); Glycine max [Newman 2005]
- 9,10-epoxy-18-hydroxy octadeca-(12Z)-eneoic acid + H2O -> ?; Vicia sativa, Triticum aestivum, Spinacia oleracea, Zea mays, Nicotiana tabacum, Glycine max, Arabidopsis thaliana, Brassica napus, Ricinus communis, Apium graveolens, Oryza sativa, Ananas comosus, Euphorbia lagascae, Malus pumila [Newman 2005]
- 9-hydroxy-10,11-epoxy octadeca-(12Z)-eneoic acid + H2O -> ?; Vicia sativa, Triticum aestivum, Spinacia oleracea, Zea mays, Solanum tuberosum, Nicotiana tabacum, Glycine max, Arabidopsis thaliana, Brassica napus, Ricinus communis, Apium graveolens, Oryza sativa, Ananas comosus, Euphorbia lagascae, Citrus jambhiri, Malus pumila [Newman 2005]
- 9R,10S-cis-epoxy-13R-hydroxy-11E-octadecenoic acid + H2O -> (9R,10R,13R)-trihydroxy-11E-octadecenoic acid; Homo sapiens [Yamanashi 2018]
- [3-(4-chlorophenyl)oxiran-2-yl]methyl cyano(6-methoxy-2-naphthyl)methyl carbonate + H2O -> 6-methoxy-2-naphthaldehyde + CN- + ?; Mus musculus, Homo sapiens [Jones 2005]
- allylbenzene + H2O -> ?; Cavia porcellus, Mus musculus, Rattus norvegicus [Ota 1980]
- alpha-cyanocarbonate epoxide + H2O -> ?; Mus musculus, Homo sapiens [Ulu 2008]
- arachidonic acid 11,12-oxide + H2O -> 11,12-dihydroxyarachidonic acid; Mus musculus [Meijer 1988]
- arachidonic acid 14,15-oxide + H2O -> 14,15-dihydroxyarachidonic acid; Mus musculus [Meijer 1988]
- arachidonic acid 5,6-oxide + H2O -> 5,6-dihydroxyarachidonic acid; Mus musculus [Meijer 1988]
- arachidonic acid 8,9-oxide + H2O -> 8,9-dihydroxyarachidonic acid; Mus musculus [Meijer 1988]
- arochlor 1254 + H2O -> ?; Mus musculus, Homo sapiens, Rattus norvegicus, Oryctolagus cuniculus, Macaca mulatta [Wixtrom 1985]
- AttoPhos + H2O -> ?; Homo sapiens [Morisseau 2014]
- benzopyrene 4,5-oxide + H2O -> (-)benzopyrene 4,5-dihydrodiol; Mus musculus, Homo sapiens, Rattus norvegicus, Oryctolagus cuniculus, Macaca mulatta [Wixtrom 1985, Hammock 1986, Meijer 1988]
- chalcone oxides + H2O -> ?; Mus musculus, Homo sapiens, Rattus norvegicus [Morisseau 2005]
- cholesterol 5,6-alpha-oxide + H2O -> ? (very weak activity); Mus musculus [Meijer 1988]
- cis-(9R,10S)-epoxystearic acid + H2O -> threo-(9R,10R)-dihydroxystearic acid + threo-(9S,10S)-dihydroxystearic acid (product: enantioselective, low production rate of the (9R,10R)-diol by wild-type and E404D mutant); Rattus norvegicus [Summerer 2002]
- cis-(9S,10R)-epoxystearic acid + H2O -> threo-(9R,10R)-dihydroxystearic acid + threo-(9S,10S)-dihydroxystearic acid (product: enantioselective, low production rate of the (9R,10R)-diol by wild-type and E404D mutant); Rattus norvegicus [Summerer 2002]
- cis-1,2-dimethylstyrene oxide + H2O -> ?; Homo sapiens [Schladt 1988b]
- cis-1,3-diphenylpropene oxide + H2O -> 1,3-diphenylpropane-1,2-diol (2.1% of the activity with 2,3-epoxy-1,3-diphenyl-propane); Rattus norvegicus [Morisseau 2000]
- cis-1,3-diphenylpropene oxide + H2O -> 1,3-diphenylpropane-1,2-diol (little to no selectivity for cis-isomer or trans-isomer, 44% of the activity with 2,3-epoxy-1,3-diphenyl-propane); Solanum tuberosum [Morisseau 2000]
- cis-1,3-diphenylpropene oxide + H2O -> 1,3-diphenylpropane-1,2-diol (little to no selectivity for cis-isomer or trans-isomer, 99% of the activity with 2,3-epoxy-1,3-diphenyl-propane); Arabidopsis thaliana [Morisseau 2000]
- cis-1,3-diphenylpropene oxide + H2O -> ? (18.1% of the activity with 2,3-epoxy-1,3-diphenyl-propane); Homo sapiens [Morisseau 2000]
- cis-1,3-diphenylpropene oxide + H2O -> ? (3.0% of the activity with 2,3-epoxy-1,3-diphenyl-propane); Mus musculus [Morisseau 2000]
- cis-11,12-epoxyeicosatrienoic acid + H2O -> cis-11,12-dihydroxyeicosatrienoic acid; Gallus gallus [Harris 2006]
- cis-14,15-epoxyeicosatrienoic acid + H2O -> ? (simulation of substrate binding, modeling); Homo sapiens [Gomez 2006]
- cis-14,15-epoxyeicosatrienoic acid + H2O -> cis-14,15-dihydroxyeicosatrienoic acid (preferred eicosatrienoic acid-substrate); Gallus gallus [Harris 2006]
- cis-2-methylstyrene oxide + H2O -> ?; Homo sapiens [Schladt 1988b]
- cis-8,9-epoxyeicosatrienoic acid + H2O -> cis-8,9-dihydroxyeicosatrienoic acid; Gallus gallus [Harris 2006]
- cis-8-ethylstyrene 7,8-oxide + H2O -> ?; Homo sapiens, Rattus norvegicus [Wang 1982]
- cis-9,10-epoxy-12-octadecenoate methyl ester + H2O -> 9,10-dihydroxystearic acid methyl ester (12% of the activity with 2,3-epoxy-1,3-diphenyl-propane); Solanum tuberosum [Morisseau 2000]
- cis-9,10-epoxy-12-octadecenoate methyl ester + H2O -> 9,10-dihydroxystearic acid methyl ester (3.5% of the activity with 2,3-epoxy-1,3-diphenyl-propane); Rattus norvegicus [Morisseau 2000]
- cis-9,10-epoxy-12-octadecenoate methyl ester + H2O -> 9,10-dihydroxystearic acid methyl ester (59% of the activity with 2,3-epoxy-1,3-diphenyl-propane); Arabidopsis thaliana [Morisseau 2000]
- cis-9,10-epoxy-12-octadecenoate methyl ester + H2O -> 9,10-dihydroxystearic acid methyl ester (6.5% of the activity with 2,3-epoxy-1,3-diphenyl-propane); Mus musculus [Morisseau 2000]
- cis-9,10-epoxy-12-octadecenoate methyl ester + H2O -> ? (5.2% of the activity with 2,3-epoxy-1,3-diphenyl-propane); Homo sapiens [Morisseau 2000]
- cis-9,10-epoxystearate + H2O -> threo-9,10-dihydroxystearate; Glycine max [Blee 1992]
- cis-9,10-epoxystearic acid + H2O -> 9,10-dihydroxystearic acid (13.4% of the activity with 2,3-epoxy-1,3-diphenyl-propane); Solanum tuberosum [Morisseau 2000]
- cis-9,10-epoxystearic acid + H2O -> 9,10-dihydroxystearic acid (30% of the activity with 2,3-epoxy-1,3-diphenyl-propane); Arabidopsis thaliana [Morisseau 2000]
- cis-9,10-epoxystearic acid + H2O -> 9,10-dihydroxystearic acid (4.1% of the activity with 2,3-epoxy-1,3-diphenyl-propane); Rattus norvegicus [Morisseau 2000]
- cis-9,10-epoxystearic acid + H2O -> 9,10-dihydroxystearic acid (6.7% of the activity with 2,3-epoxy-1,3-diphenyl-propane); Mus musculus [Morisseau 2000]
- cis-9,10-epoxystearic acid + H2O -> ? (7.9% of the activity with 2,3-epoxy-1,3-diphenyl-propane); Homo sapiens [Morisseau 2000]
- cis-stilbene oxide + H2O -> (1R,2R)-1,2-diphenylethane-1,2-diol; Rattus norvegicus, Homo sapiens [Rawal 2009, Morisseau 2008]
- cis-stilbene oxide + H2O -> 1,2-diphenylethane-1,2-diol (0.4% of the activity with 2,3-epoxy-1,3-diphenyl-propane); Mus musculus [Morisseau 2000]
- cis-stilbene oxide + H2O -> 1,2-diphenylethane-1,2-diol (activity is 50fold lower than with trans-stilbene oxide); Arabidopsis thaliana [Bellevik 2002b]
- cis-stilbene oxide + H2O -> 1,2-diphenylethane-1,2-diol (far greater selectivity for trans-stilbene oxide versus cis-stilbene oxide. 0.06% of the activity with 2,3-epoxy-1,3-diphenyl-propane); Solanum tuberosum [Morisseau 2000]
- cis-stilbene oxide + H2O -> 1,2-diphenylethane-1,2-diol (far greater selectivity for trans-stilbene oxide versus cis-stilbene oxide. 0.2% of the activity with 2,3-epoxy-1,3-diphenyl-propane); Arabidopsis thaliana [Morisseau 2000]
- cis-stilbene oxide + H2O -> 1,2-diphenylethane-1,2-diol (low activity); Brassica napus [Bellevik 2002a]
- cis-stilbene oxide + H2O -> ?; Mus musculus, Homo sapiens, Rattus norvegicus, Oryctolagus cuniculus, Macaca mulatta, Cavia porcellus [Wixtrom 1985, Meijer 1985b, Hammock 1986, Meijer 1988, Miki 1989, Chang 1991, Morisseau 2000, Thomas 1990]
- cis-stilbene oxide + H2O -> ? (greater selectivity for trans-stilbene oxide versus cis-stilbene oxide); Solanum tuberosum, cress [Morisseau 2000]
- clofibrate + H2O -> ?; Mus musculus, Homo sapiens, Rattus norvegicus, Oryctolagus cuniculus, Macaca mulatta [Wixtrom 1985]
- cyano(2-methoxy-naphthalen-6-yl)methyl trans-2-(3-propyloxiran-2-yl) acetate + H2O -> 6-methoxy-2-naphthaldehyde + CN- + ?; Mus musculus, Homo sapiens [Jones 2005]
- cyano(2-methoxynaphthalen-6-yl)methyl trans-(3-phenyl-oxiran-2-yl)methyl carbonate + H2O -> ? (a fluorogenic substrate); Homo sapiens [Falck 2009]
- cyano(2-methoxynaphthalen-6-yl)methyl trans-(3-phenyloxiran-2-yl)methylcarbonate + H2O -> ?; Homo sapiens [Kim 2011]
- cyano(2-methoxynaphthalen-6-yl)methyl trans-(3-phenyloxyran-2-yl)methyl carbonate + H2O -> ?; Homo sapiens [Pecic 2013]
- cyano(2-methoxynaphthalen-6-yl)methyl trans-(3-phenyloxyran-2-yl)methylcarbonate + H2O -> 6-methoxy-2-naphthaldehyde + ? (fluorometric activity assay substrate); Homo sapiens [Burmistrov 2018]
- cyano(2-methoxynaphthalen-6-yl)methyl(3-phenyloxiran-2-yl)methyl carbonate + H2O -> ?; Rattus norvegicus [Liu 2009a]
- cyano(6-methoxy-2-naphthyl)methyl (3,3-dimethyloxiran-2-yl)methyl carbonate + H2O -> 6-methoxy-2-naphthaldehyde + CN- + ?; Mus musculus, Homo sapiens [Jones 2005]
- cyano(6-methoxy-2-naphthyl)methyl (3-ethyloxiran-2-yl)methyl carbonate + H2O -> 6-methoxy-2-naphthaldehyde + CN- + ?; Mus musculus, Homo sapiens [Jones 2005]
- cyano(6-methoxy-2-naphthyl)methyl (3-phenyloxiran-2-yl)acetate + H2O -> 6-methoxy-2-naphthaldehyde + CN- + ?; Mus musculus, Homo sapiens [Jones 2005]
- cyano(6-methoxy-2-naphthyl)methyl (3-phenyloxiran-2-yl)methyl carbonate + H2O -> 6-methoxy-2-naphthaldehyde + CN- + ?; Mus musculus [Jones 2005]
- cyano(6-methoxy-2-naphthyl)methyl (3-phenyloxiran-2-yl)methyl carbonate + H2O -> 6-methoxy-2-naphthaldehyde + CN- + ? (preferred fluorogenic substrate); Homo sapiens [Jones 2005]
- cyano(6-methoxy-2-naphthyl)methyl (3-propyloxiran-2-yl)methyl carbonate + H2O -> 6-methoxy-2-naphthaldehyde + CN- + ?; Mus musculus, Homo sapiens [Jones 2005]
- cyano(6-methoxy-2-naphthyl)methyl [3-(4-nitrophenyl)oxiran-2-yl]methyl carbonate + H2O -> 6-methoxy-2-naphthaldehyde + CN- + ?; Mus musculus, Homo sapiens [Jones 2005]
- cyano(6-methoxy-naphthalen-2-yl)methyl trans-[(3-phenyloxiran-2-yl)methyl] carbonate + H2O -> ? (i.e. CMNPC, a fluorescent substrate); Canis lupus familiaris, Homo sapiens [Tsai 2010]
- cyano(6-methoxynaphthalen-2-yl)methyl (3-phenyloxiran-2-yl)acetate + H2O -> [1,2-dihydroxy-2-(3-phenyloxiran-2-yl)ethoxy](6-methoxynaphthalen-2-yl)acetonitrile; Homo sapiens, Mus musculus [Xie 2009, Liu 2009a]
- cyano-(2-methoxynaphthalen-6-yl)-methyl trans-(3-phenyl-oxiran-2-yl)-methyl carbonate + H2O -> ?; Homo sapiens [Kim 2014]
- cyano-(2-methoxynaphthalen-6-yl)-methyl trans-(3-phenyl-oxiran-2-yl)-methyl carbonate + H2O -> ? (CMNPC, a fluorescent substrate with an epoxide group, which releases a strong fluorophore 6-methoxy-2-naphthaldehyde after hydrolysis of the epoxide); Homo sapiens [Nishi 2010]
- cyclohexene oxide + H2O -> ?; Mus musculus, Corynebacterium sp., Corynebacterium sp. C12 [Meijer 1985b, Misawa 1998]
- di(2-ethylhexyl)phthalate + H2O -> ?; Mus musculus, Homo sapiens, Rattus norvegicus, Oryctolagus cuniculus, Macaca mulatta [Wixtrom 1985]
- dihydronaphthalene oxide + H2O -> (1S,2S)-1,2,3,4-tetrahydronaphthalene-1,2-diol (product: highly enantioselective in ionic liquid [bmim][PF6]in presence of 10% water); Mus musculus [Chiappe 2007]
- Epoxy Fluor 7 + H2O -> ? (i.e. cyano(6-methoxy-2-naphthalenyl)methyl[(2,3)-3-phenyloxiranyl]methyl ester); Homo sapiens [Nelson 2013]
- epoxy stearic acid + H2O -> ?; Mus musculus, Homo sapiens [Morisseau 1998]
- epoxyeicosatrienoic acid + H2O -> dihydroxyeicosatrienoic acid; Homo sapiens, Rattus norvegicus [Yu 2004, Sellers 2005]
- erythro-10-hydroxy-9-phosphonooxy-octadecanoic acid + H2O -> 10-hydroxy-octadecanoic acid + phosphate; Homo sapiens [Newman 2003]
- glycidyl phenyl ether + H2O -> ? (the selectivity factor E reflecting the relative rate of the reaction of the two enantiomers is only 4.6 for the wild-type enzyme, in slight favor of the (S)-product, a value of 10.8 is observed with the natural EH variant IS002B1 with the three amino acid exchanges A217V, K332E and A390E. A value of 7.4 is observed with the natural variant IR003B1 with the amino acid exchange R219G, a value of 6.6 is observed with the natural variant IB001C2 with the amino acid exchange F340Y, a value of 6.4 is observed with the natural variant IE001H6 with the amino acid exchange A327V, a value of 6.2 is observed with the natural variant IS001H8 with the amino acid exchange A327V and a value of 5.5 is observed with the natural variant IL001D4 with the amino acid exchange P222S); Aspergillus niger [Reetz 2004]
- hepoxilin A3 + H2O -> ? (excellent substrate for sEH); Homo sapiens, Mus musculus [Decker 2009]
- hepoxilin B3 + H2O -> ? (excellent substrate for sEH); Homo sapiens, Mus musculus [Decker 2009]
- juvenile hormone III + H2O -> ? (11.9% of the activity with 2,3-epoxy-1,3-diphenyl-propane); Arabidopsis thaliana [Morisseau 2000]
- juvenile hormone III + H2O -> ? (3.5% of the activity with 2,3-epoxy-1,3-diphenyl-propane); Rattus norvegicus [Morisseau 2000]
- juvenile hormone III + H2O -> ? (6.3% of the activity with 2,3-epoxy-1,3-diphenyl-propane); Mus musculus, Homo sapiens [Morisseau 2000]
- juvenile hormone III + H2O -> ? (7.1% of the activity with 2,3-epoxy-1,3-diphenyl-propane); Solanum tuberosum [Morisseau 2000]
- lanosterol + H2O -> ?; Mus musculus [Meijer 1988]
- leukotoxin + H2O -> leukotoxin diol; Homo sapiens, Mus musculus [Decker 2009]
- leukotoxin + H2O -> leukotoxin-1,2-diol; Homo sapiens [Harris 2013]
- leukotriene A4 + H2O -> 5,6-dihydroxy-7,9,11,14-eicosatetraenoic acid (product: i.e. compound D, product identification by GC-MS); Mus musculus [Haeggstroem 1986]
- leukotriene A4 + H2O -> ?; Mus musculus, Cavia porcellus [Meijer 1988, Miki 1989]
- naphthalene 1,2-oxide + H2O -> ?; Homo sapiens, Rattus norvegicus [Wang 1982]
- p-nitrophenyl phosphate + H2O -> ?; Homo sapiens [Newman 2003]
- p-nitrostyrene oxide + H2O -> ?; Aspergillus niger [Morisseau 1999]
- phenanthrene-9,10-oxide + H2O -> ?; Mus musculus, Homo sapiens, Rattus norvegicus, Oryctolagus cuniculus, Macaca mulatta [Wixtrom 1985]
- phenobarbital + H2O -> ?; Mus musculus, Homo sapiens, Rattus norvegicus, Oryctolagus cuniculus, Macaca mulatta [Wixtrom 1985]
- rac trans-1,3-diphenylpropene oxide + H2O -> ?; Canis lupus familiaris, Homo sapiens [Tsai 2010]
- racemic 4-nitrophenyl-trans-2,3-epoxy-3-phenylpropyl carbonate + H2O -> ?; Mus musculus, Homo sapiens [McElroy 2003]
- racemic ethyl 3-phenylglycidate + H2O -> ? (production of (2R,3S)-ethyl 3-phenylglycidate with 95% enantiomeric excess and 26% yield in 12 h from 0.2% (w/v) of the racemat); Pseudomonas sp., Pseudomonas sp. BZS21 [Li 2003]
- racemic trans-1,3-diphenylpropene oxide + H2O -> ?; Homo sapiens [Tran 2005]
- squalene 2,3-23,24-dioxide + H2O -> ?; Mus musculus [Meijer 1988]
- squalene diepoxide + H2O -> ?; Mus musculus [Newman 2005]
- squalene oxide + H2O -> ? (weak substrate); Homo sapiens [Morisseau 2008]
- squalene-2,3-epoxide + H2O -> ?; Mus musculus [Newman 2005]
- stearic acid epoxide + H2O -> ?; Homo sapiens [Morisseau 2005]
- styrene 7,8-oxide + H2O -> ?; Homo sapiens, Rattus norvegicus [Wang 1982]
- styrene 7,8-oxide + H2O -> styrene glycol; Rattus norvegicus, Homo sapiens [Schladt 1988a, Schladt 1988b]
- styrene oxide + H2O -> (1R)-1-phenylethane-1,2-diol (product: conversion of racemic substrate via attack of the benzylic position to R-diol with 90% enantiomeric excess); Caulobacter vibrioides [Hwang 2008]
- styrene oxide + H2O -> ?; Mus musculus, Homo sapiens, Rattus norvegicus, Oryctolagus cuniculus, Macaca mulatta, Glycine max [Wixtrom 1985, Arahira 2000]
- styrene oxide + H2O -> ? (very poor substrate for sEH); Homo sapiens [Morisseau 2008]
- styrene oxide + H2O -> styrene glycol; Oryctolagus cuniculus, Mus musculus, Homo sapiens, Rattus norvegicus, Cavia porcellus [Waechter 1982, Meijer 1985b, Meijer 1988, Miki 1989, Thomas 1990]
- threo-10-hydroxy-9-phosphonooxy-octadecanoic acid + H2O -> 10-hydroxy-octadecanoic acid + phosphate; Homo sapiens [Newman 2003]
- trans-1,2-dimethylstyrene oxide + H2O -> ? (hydration by microsomal enzyme, no activity with cytosolic enzyme); Homo sapiens [Schladt 1988b]
- trans-1,3-diphenylpropene oxide + H2O -> 1,3-diphenylpropane-1,2-diol; Mus musculus, Homo sapiens [EnayetAllah 2008]
- trans-1,3-diphenylpropene oxide + H2O -> 1,3-diphenylpropane-1,2-diol (little to no selectivity for cis-isomer or trans-isomer); Solanum tuberosum [Morisseau 2000]
- trans-1,3-diphenylpropene oxide + H2O -> 1,3-diphenylpropane-1,2-diol (tritium labeled for radiometric assay); Strongylocentrotus purpuratus [Harris 2008]

References:
[Wixtrom 1985] Wixtrom, R.N.; Hammock, B.D. Membrane-bound and soluble-fraction epoxide hydrolases (1985), Biochem. Pharmacol. Toxicol., 1, 1-93.
[Ota 1980] Ota, K.; Hammock, B.D. Cytosolic and microsomal epoxide hydrolases: differential properties in mammalian liver (1980), Science, 207, 1479-1481.
[Waechter 1982] Waechter, F.; Merdes, M.; Bieri, F.; Staeubli, W.; Bentley, P. Purification and characterization of a soluble epoxide hydrolase from rabbit liver (1982), Eur. J. Biochem., 125, 457-461.
[Wang 1982] Wang, P.; Meijer, J.; Guengerich, F.P. Purification of human liver cytosolic epoxide hydrolase and comparison to the microsomal enzyme (1982), Biochemistry, 21, 5769-5776.
[Meijer 1985b] Meijer, J.; Depierre, J.W. Properties of cytosolic epoxide hydrolase purified from the liver of untreated and clofibrate-treated mice. Characterization of optimal assay conditions, substrate specificity and effects of modulators on the catalytic activity (1985), Eur. J. Biochem., 150, 7-16.
[Hammock 1986] Hammock, B.D.; Prestwich, G.D.; Loury, D.N.; Cheung, P.Y.K.; Eng, W.S.; Park, S.K.; Moody, D.E.; Silva, M.H.; Wixtrom, R.N. Comparison of crude and affinity purified cytosolic epoxide hydrolases from hepatic tissue of control and clofibrate-fed mice (1986), Arch. Biochem. Biophys., 244, 292-309.
[Meijer 1988] Meijer, J.; DePierre, J.W. Cytosolic epoxide hydrolase (1988), Chem. Biol. Interact., 64, 207-249.
[Schladt 1988a] Schladt, L.; Hartman, R.; Woerner, W.; Thomas, H.; Oesch, F. Purification and characterization of rat-liver cytosolic epoxide hydrolase (1988), Eur. J. Biochem., 176, 31-37.
[Schladt 1988b] Schladt, L.; Thomas, H.; Hartmann, R.; Oesch, F. Human liver cytosolic epoxide hydrolases (1988), Eur. J. Biochem., 176, 715-723.
[Miki 1989] Miki, I.; Shimizu, T.; Seyama, Y.; Kitamura, S.; Yamaguchi, K.; Sano, H.; Ueno, H.; Hiratsuka, A.; Watanabe, T. Enzymic conversion of 11,12-leukotriene A4 to 11,12-dihydroxy-5,14-cis-7,9-trans-eicosatetraenoic acid. Purification of an epoxide hydrolase from the guinea pig liver cytosol (1989), J. Biol. Chem., 264, 5799-5805.
[Blee 1992] Blee, E.; Schuber, F. Occurence of fatty acid epoxide hydrolases in soybean (Glycine max) (1992), Biochem. J., 282, 711-714.
[Morisseau 1999] Morisseau, C.; Archelas, A.; Guitton, C.; Faucher, D.; Furstoss, R.; Baratti, J.C. Purification and characterization of a highly enantioselective epoxide hydrolase from Aspergillus niger (1999), Eur. J. Biochem., 263, 386-395.
[Misawa 1998] Misawa, E.; Chan Kwo Chion, C.K.C.; Archer, I.V.; Woodland, M.P.; Zhou, N.Z.; Carter, S.F.; Widdowson, D.A.; Leak, D.J. Characterisation of a catabolic epoxide hydrolase from a Corynebacterium sp. (1998), Eur. J. Biochem., 253, 173-183.
[Chang 1991] Chang, C.; Gill, S.S. Purification and characterization of an epoxide hydrolase from the peroxisomal fraction of mouse liver (1991), Arch. Biochem. Biophys., 285, 276-284.
[Morisseau 2000] Morisseau, C.; Beetham, J.K.; Pinot, F.; Debernard, S.; Newman, J.W.; Hammock, B.D. Cress and potato soluble epoxide hydrolases: purification, biochemical characterization, and comparison to mammalian enzymes (2000), Arch. Biochem. Biophys., 378, 321-332.
[Thomas 1990] Thomas, H.; Schladt, L.; Doehmer, J.; Knehr, M.; Oesch, F. Rat and human liver cytosolic epoxide hydrolases: evidence for multiple forms at the level of protein and mRNA (1990), Environ. Health Perspect., 88, 49-55.
[Summerer 2002] Summerer, S.; Hanano, A.; Utsumi, S.; Arand, M.; Schuber, F.; Blee, E. Stereochemical features of the hydrolysis of 9,10-epoxystearic acid catalysed by plant and mammalian epoxide hydrolases (2002), Biochem. J., 366, 471-480.
[Li 2003] Li, C.; Liu, Q.; Song, X.; Ding, D.; Ji, A.; Qu, Y. Epoxide hydrolase-catalyzed resolution of ethyl 3-phenylglycidate using whole cells of Pseudomonas sp (2003), Biotechnol. Lett., 25, 2113-2116.
[Bellevik 2002a] Bellevik, S.; Zhang, J.; Meijer, J. Brassica napus soluble epoxide hydrolase (BNSEH1) (2002), Eur. J. Biochem., 269, 5295-5302.
[Reetz 2004] Reetz, M.T.; Torre, C.; Eipper, A.; Lohmer, R.; Hermes, M.; Brunner, B.; Maichele, A.; Bocola, M.; Arand, M.; Cronin, A.; Genzel, Y.; Archelas, A.; Furstoss, R. Enhancing the enantioselectivity of an epoxide hydrolase by directed evolution (2004), Org. Lett., 6, 177-180.
[Newman 2003] Newman, J.W.; Morisseau, C.; Harris, T.R.; Hammock, B.D. The soluble epoxide hydrolase encoded by EPXH2 is a bifunctional enzyme with novel lipid phosphate phosphatase activity (2003), Proc. Natl. Acad. Sci. USA, 100, 1558-1563.
[Bellevik 2002b] Bellevik, S.; Summerer, S.; Meijer, J. Overexpression of Arabidopsis thaliana soluble epoxide hydrolase 1 in Pichia pastoris and characterisation of the recombinant enzyme (2002), Protein Expr. Purif., 26, 65-70.
[Yu 2004] Yu, Z.; Davis, B.B.; Morisseau, C.; Hammock, B.D.; Olson, J.L.; Kroetz, D.L.; Weiss, R.H. Vascular localization of soluble epoxide hydrolase in the human kidney (2004), Am. J. Physiol., 286, F720-726.
[Jones 2005] Jones, P.D.; Wolf, N.M.; Morisseau, C.; Whetstone, P.; Hock, B.; Hammock, B.D. Fluorescent substrates for soluble epoxide hydrolase and application to inhibition studies (2005), Anal. Biochem., 343, 66-75.
[Morisseau 2005] Morisseau, C.; Hammock, B.D. Epoxide hydrolases: mechanisms, inhibitor designs, and biological roles (2005), Annu. Rev. Pharmacol. Toxicol., 45, 311-333.
[Morisseau 1998] Morisseau, C.; Du, G.; Newman, J.W.; Hammock, B.D. Mechanism of mammalian soluble epoxide hydrolase inhibition by chalcone oxide derivatives (1998), Arch. Biochem. Biophys., 356, 214-228.
[Tran 2005] Tran, K.L.; Aronov, P.A.; Tanaka, H.; Newman, J.W.; Hammock, B.D.; Morisseau, C. Lipid sulfates and sulfonates are allosteric competitive inhibitors of the N-terminal phosphatase activity of the mammalian soluble poxide hydrolase (2005), Biochemistry, 44, 12179-12187.
[Arahira 2000] Arahira, M.; Nong, V.H.; Udaka, K.; Fukazawa, C. Purification, molecular cloning and ethylene-inducible expression of a soluble-type epoxide hydrolase from soybean (Glycine max [L.] Merr.) (2000), Eur. J. Biochem., 267, 2649-2657.
[Sellers 2005] Sellers, K.W.; Sun, C.; Diez-Freire, C.; Waki, H.; Morisseau, C.; Falck, J.R.; Hammock, B.D.; Paton, J.F.; Raizada, M.K. Novel mechanism of brain soluble epoxide hydrolase-mediated blood pressure regulation in the spontaneously hypertensive rat (2005), FASEB J., 19, 626-628.
[Dietze 1993b] Dietze, E.D.; Kuwano, E.; Hammock, B.D. The interaction of cytosolic epoxide hydrolase with chiral epoxides (1993), Int. J. Biochem., 25, 43-52.
[Haeggstroem 1986] Haeggstroem, J.; Meijer, J.; Radmark, O. Leukotriene A4. Enzymatic conversion into 5,6-dihydroxy-7,9,11,14-eicosatetraenoic acid by mouse liver cytosolic epoxide hydrolase (1986), J. Biol. Chem., 261, 6332-6337.
[McElroy 2003] McElroy, N.R.; Jurs, P.C. QSAR and classification of murine and human soluble epoxide hydrolase inhibition by urea-like compounds (2003), J. Med. Chem., 46, 1066-1080.
[Harris 2006] Harris, T.R.; Morisseau, C.; Walzem, R.L.; Ma, S.J.; Hammock, B.D. The cloning and characterization of a soluble epoxide hydrolase in chicken (2006), Poult. Sci., 85, 278-287.
[Newman 2005] Newman, J.W.; Morisseau, C.; Hammock, B.D. Epoxide hydrolases: their roles and interactions with lipid metabolism (2005), Prog. Lipid Res., 44, 1-51.
[Gomez 2006] Gomez, G.A.; Morisseau, C.; Hammock, B.D.; Christianson, D.W. Human soluble epoxide hydrolase: structural basis of inhibition by 4-(3-cyclohexylureido)-carboxylic acids (2006), Protein Sci., 15, 58-64.
[Gong 2003] Gong, P.F.; Xu, J.H.; Tang, Y.F.; Wu, H.Y. Improved catalytic performance of Bacillus megaterium epoxide hydrolase in a medium containing Tween-80 (2003), Biotechnol. Prog., 19, 652-654.
[Hwang 2008] Hwang, S.; Choi, C.Y.; Lee, E.Y. Enantioconvergent bioconversion of p-chlorostyrene oxide to (R)-p-chlorophenyl-1,2-ethandiol by the bacterial epoxide hydrolase of Caulobacter crescentus (2008), Biotechnol. Lett., 30, 1219-1225.
[Chiappe 2007] Chiappe, C.; Leandri, E.; Hammock, B.D.; Morisseau, C. Effect of ionic liquids on epoxide hydrolase-catalyzed synthesis of chiral 1,2-diols (2007), Green Chem., 9, 162-168.
[Hwang 2007] Hwang, S.H.; Tsai, H.J.; Liu, J.Y.; Morisseau, C.; Hammock, B.D. Orally bioavailable potent soluble epoxide hydrolase inhibitors (2007), J. Med. Chem., 50, 3825-3840.
[Decker 2009] Decker, M.; Arand, M.; Cronin, A. Mammalian epoxide hydrolases in xenobiotic metabolism and signalling (2009), Arch. Toxicol., 83, 297-318.
[Xie 2009] Xie, Y.; Liu, Y.; Gong, G.; Smith, D.H.; Yan, F.; Rinderspacher, A.; Feng, Y.; Zhu, Z.; Li, X.; Deng, S.X.; Branden, L.; Vidovi?, D.; Chung, C.; Schuerer, S.; Morisseau, C.; Hammock, B.D.; Landry, D.W. Discovery of potent non-urea inhibitors of soluble epoxide hydrolase (2009), Bioorg. Med. Chem. Lett., 19, 2354-2359.
[Liu 2009a] Liu, J.Y.; Tsai, H.J.; Hwang, S.H.; Jones, P.D.; Morisseau, C.; Hammock, B.D. Pharmacokinetic optimization of four soluble epoxide hydrolase inhibitors for use in a murine model of inflammation (2009), Br. J. Pharmacol., 156, 284-296.
[Harris 2008] Harris, T.R.; Aronov, P.A.; Hammock, B.D. Soluble epoxide hydrolase homologs in Strongylocentrotus purpuratus suggest a gene duplication event and subsequent divergence (2008), DNA Cell Biol., 27, 467-477.
[EnayetAllah 2008] EnayetAllah, A.E.; Luria, A.; Luo, B.; Tsai, H.J.; Sura, P.; Hammock, B.D.; Grant, D.F. Opposite regulation of cholesterol levels by the phosphatase and hydrolase domains of soluble epoxide hydrolase (2008), J. Biol. Chem., 283, 36592-36598.
[Ulu 2008] Ulu, A.; Davis, B.B.; Tsai, H.J.; Kim, I.H.; Morisseau, C.; Inceoglu, B.; Fiehn, O.; Hammock, B.D.; Weiss, R.H. Soluble epoxide hydrolase inhibitors reduce the development of atherosclerosis in apolipoprotein e-knockout mouse model (2008), J. Cardiovasc. Pharmacol., 52, 314-323.
[Rawal 2009] Rawal, S.; Morisseau, C.; Hammock, B.D.; Shivachar, A.C. Differential subcellular distribution and colocalization of the microsomal and soluble epoxide hydrolases in cultured neonatal rat brain cortical astrocytes (2009), J. Neurosci. Res., 87, 218-227.
[Morisseau 2008] Morisseau, C.; Hammock, B.D. Gerry Brooks and epoxide hydrolases: four decades to a pharmaceutical (2008), Pest Manag. Sci., 64, 594-609.
[Tsai 2010] Tsai, H.J.; Hwang, S.H.; Morisseau, C.; Yang, J.; Jones, P.D.; Kasagami, T.; Kim, I.H.; Hammock, B.D. Pharmacokinetic screening of soluble epoxide hydrolase inhibitors in dogs (2010), Eur. J. Pharm. Sci., 40, 222-238.
[Falck 2009] Falck, J.; Kodela, R.; Manne, R.; Atcha, K.; Puli, N.; Dubasi, N.; Manthati, V.; Capdevila, J.; Yi, X.; Goldman, D.; Morisseau, C.; Hammock, B.; Campbell, W. 14,15-Epoxyeicosa-5,8,11-trienoic acid (14,15-EET) surrogates containing epoxide bioisosteres: Influence upon vascular relaxation and soluble epoxide hydrolase inhibition (2009), J. Med. Chem., 52, 5069-5075.
[Nishi 2010] Nishi, K.; Kim, I.H.; Ma, S.J. Expression of the human soluble epoxide hydrolase in Escherichia coli by auto-induction for the study of high-throughput inhibition assays (2010), Protein Expr. Purif., 69, 34-38.
[Xing 2011] Xing, L.; McDonald, J.J.; Kolodziej, S.A.; Kurumbail, R.G.; Williams, J.M.; Warren, C.J.; ONeal, J.M.; Skepner, J.E.; Roberds, S.L. Discovery of potent inhibitors of soluble epoxide hydrolase by combinatorial library design and structure-based virtual screening (2011), J. Med. Chem., 54, 1211-1222.
[Kim 2011] Kim, I.H.; Park, Y.K.; Hammock, B.D.; Nishi, K. Structure-activity relationships of cycloalkylamide derivatives as inhibitors of the soluble epoxide hydrolase (2011), J. Med. Chem., 54, 1752-1761.
[Purba 2014] Purba, E.R.; Oguro, A.; Imaoka, S. Isolation and characterization of Xenopus soluble epoxide hydrolase (2014), Biochim. Biophys. Acta, 1841, 954-962.
[Thalji 2013] Thalji, R.K.; McAtee, J.J.; Belyanskaya, S.; Brandt, M.; Brown, G.D.; Costell, M.H.; Ding, Y.; Dodson, J.W.; Eisennagel, S.H.; Fries, R.E.; Gross, J.W.; Harpel, M.R.; Holt, D.A.; Israel, D.I.; Jolivette, L.J.; Krosky, D.; Li, H.; Lu, Q.; Mandichak, T.; Roethke, T.; Schnackenberg, C.G.; Schwartz, B.; Shewchuk, L.M. Discovery of 1-(1,3,5-triazin-2-yl)piperidine-4-carboxamides as inhibitors of soluble epoxide hydrolase (2013), Bioorg. Med. Chem. Lett., 23, 3584-3588.
[Pecic 2013] Pecic, S.; Pakhomova, S.; Newcomer, M.E.; Morisseau, C.; Hammock, B.D.; Zhu, Z.; Rinderspacher, A.; Deng, S.X. Synthesis and structure-activity relationship of piperidine-derived non-urea soluble epoxide hydrolase inhibitors (2013), Bioorg. Med. Chem. Lett., 23, 417-421.
[Kim 2014] Kim, I.H.; Lee, I.H.; Nishiwaki, H.; Hammock, B.D.; Nishi, K. Structure-activity relationships of substituted oxyoxalamides as inhibitors of the human soluble epoxide hydrolase (2014), Bioorg. Med. Chem., 22, 1163-1175.
[Amano 2014] Amano, Y.; Yamaguchi, T.; Tanabe, E. Structural insights into binding of inhibitors to soluble epoxide hydrolase gained by fragment screening and X-ray crystallography (2014), Bioorg. Med. Chem., 22, 2427-2434.
[Harris 2013] Harris, T.R.; Hammock, B.D. Soluble epoxide hydrolase: gene structure, expression and deletion (2013), Gene, 526, 61-74.
[Nelson 2013] Nelson, J.W.; Subrahmanyan, R.M.; Summers, S.A.; Xiao, X.; Alkayed, N.J. Soluble epoxide hydrolase dimerization is required for hydrolase activity (2013), J. Biol. Chem., 288, 7697-7703.
[Morisseau 2014] Morisseau, C.; Wecksler, A.T.; Deng, C.; Dong, H.; Yang, J.; Lee, K.S.; Kodani, S.D.; Hammock, B.D. Effect of soluble epoxide hydrolase polymorphism on substrate and inhibitor selectivity and dimer formation (2014), J. Lipid Res., 55, 1131-1138.
[la Buscato 2012] la Buscato, E.; Bloecher, R.; Lamers, C.; Klingler, F.M.; Hahn, S.; Steinhilber, D.; Schubert-Zsilavecz, M.; Proschak, E. Design and synthesis of dual modulators of soluble epoxide hydrolase and peroxisome proliferator-activated receptors (2012), J. Med. Chem., 55, 10771-10775.
[Burmistrov 2018] Burmistrov, V.; Morisseau, C.; Harris, T.R.; Butov, G.; Hammock, B.D. Effects of adamantane alterations on soluble epoxide hydrolase inhibition potency, physical properties and metabolic stability (2018), Bioorg. Chem., 76, 510-527 .
[Kim 2018] Kim, J.H.; Cho, I.S.; Ryu, J.; Lee, J.S.; Kang, J.S.; Kang, S.Y.; Kim, Y.H. In vitro and in silico investigation of anthocyanin derivatives as soluble epoxide hydrolase inhibitors (2018), Int. J. Biol. Macromol., 112, 961-967 .
[Yamanashi 2018] Yamanashi, H.; Boeglin, W.E.; Morisseau, C.; Davis, R.W.; Sulikowski, G.A.; Hammock, B.D.; Brash, A.R. Catalytic activities of mammalian epoxide hydrolases with cis and trans fatty acid epoxides relevant to skin barrier function (2018), J. Lipid Res., 59, 684-695 .
[Bloecher 2016] Bloecher, R.; Lamers, C.; Wittmann, S.K.; Merk, D.; Hartmann, M.; Weizel, L.; Diehl, O.; Brueggerhoff, A.; Boss, M.; Kaiser, A.; Schader, T.; Goebel, T.; Grundmann, M.; Angioni, C.; Heering, J.; Geisslinger, G.; Wurglics, M.; Kostenis, E.; Bruene, B.; Steinhilber, D.; Schubert-Zsilavecz, M.; Kahn, K.a.h.n.t. N-Benzylbenzamides a novel merged scaffold for orally available dual soluble epoxide hydrolase/peroxisome proliferator-activated receptor gamma modulators (2016), J. Med. Chem., 59, 61-81 .
[Meirer 2016] Meirer, K.; Glatzel, D.; Kretschmer, S.; Wittmann, S.K.; Hartmann, M.; Bloecher, R.; Angioni, C.; Geisslinger, G.; Steinhilber, D.; Hofmann, B.; Fuerst, R.; Proschak, E. Design, synthesis and cellular characterization of a dual inhibitor of 5-lipoxygenase and soluble epoxide hydrolase (2016), Molecules, 22, 45-54 .
[Abis 2019] Abis, G.; Charles, R.L.; Eaton, P.; Conte, M.R. Expression, purification, and characterisation of human soluble epoxide hydrolase (hsEH) and of its functional C-terminal domain (2019), Protein Expr. Purif., 153, 105-113 .